Reactions and enzymes of one metabolic pathway
1. a [methyl-Co(III) methylamine-specific corrinoid protein] + CoM = methyl-CoM + a [Co(I) methylamine-specific corrinoid protein]
   enzyme: [methyl-Co(III) methylamine-specific corrinoid protein]:coenzyme M methyltransferase (EC 2.1.1.247)
   note: natural substrates, protein
   ids: MetaCyc RXN-8099; BRENDA BR50041
2. methylamine + a [Co(I) methylamine-specific corrinoid protein] = a [methyl-Co(III) methylamine-specific corrinoid protein] + NH3
   enzyme: methylamine-corrinoid protein Co-methyltransferase (EC 2.1.1.248)
   note: natural substrates, protein
   ids: MetaCyc RXN-8098; BRENDA BR50042
Gene names in square brackets are Swiss-Prot proteins with that EC number.

Pathway: methanogenesis from methylamine (MetaCyc pathway; reactions matched in BKMS-react)